MNXR166276: 3-deoxy-manno-octulosonate cytidylyltransferase

Reaction: CTP + 3-deoxy-alpha-D-manno-oct-2-ulosonate = diphosphate + CMP-3-deoxy-beta-D-manno-octulosonate
Mass and charge balanced.
Compounds:
- CTP (MNXM1103718; chebi:37563), C9H12N3O14P3, charge -4, SMILES NC1=NC(=O)N([C@@H]2O[C@H](COP(=O)([O-])OP(=O)([O-])OP(=O)([O-])[O-])[C@@H](O)[C@H]2O)C=C1
- 3-deoxy-alpha-D-manno-oct-2-ulosonate (MNXM734870; chebi:85986), C8H13O8, charge -1, SMILES O=C([O-])[C@@]1(O)C[C@@H](O)[C@@H](O)[C@@H]([C@H](O)CO)O1
- diphosphate (MNXM11; chebi:33019), HO7P2, charge -3, SMILES [H]OP(=O)([O-])OP(=O)([O-])[O-]
- CMP-3-deoxy-beta-D-manno-octulosonate (MNXM1364525; chebi:85987), C17H24N3O15P, charge -2, SMILES NC1=NC(=O)N([C@@H]2O[C@H](COP(=O)([O-])O[C@@]3(C(=O)[O-])C[C@@H](O)[C@@H](O)[C@@H]([C@H](O)CO)O3)[C@@H](O)[C@H]2O)C=C1
EC numbers: 2.7.7.38 (3-deoxy-manno-octulosonate cytidylyltransferase)

The same reaction in each source database:
- Rhea 23448: 3-deoxy-alpha-D-manno-oct-2-ulosonate + CTP = CMP-3-deoxy-beta-D-manno-octulosonate + diphosphate
